Curated chemical-gene interactions, Comparative Toxicogenomics Database
Organism: Homo sapiens

The compound results in increased activity of protein:
- NR1I3 (PMID 28927721)

Interactions in context:
- the compound binds to and results in increased activity of NR1I2 protein (PMID 20869355)
- PK 11195 results in increased susceptibility to [the compound binds to and results in increased activity of NR1I3 protein alternative form] (PMID 20869355)
- the compound binds to and results in increased activity of NR1I3 protein alternative form (PMID 20869355)

Compound: Terphenyl Compounds (MeSH D013730)
